RHEA:35787: 2'-deamino-2'-hydroxyneamine 1-alpha-D-kanosaminyltransferase

Enzyme classification: EC 2.4.1.301, 2'-deamino-2'-hydroxyneamine 1-alpha-D-kanosaminyltransferase
Equation: paromamine + UDP-alpha-D-kanosamine = kanamycin C + UDP + H(+)
Left side:
- paromamine [paromamine(3+)]: CHEBI:65015; formula C12H28N3O7, charge 3; SMILES [NH3+][C@H]1[C@@H](O[C@H]2[C@H](O)[C@@H](O)[C@H]([NH3+])C[C@@H]2[NH3+])O[C@H](CO)[C@@H](O)[C@@H]1O
- UDP-alpha-D-kanosamine [UDP-α-D-kanosamine(1−)]: CHEBI:71964; formula C15H24N3O16P2, charge -1; SMILES [NH3+][C@@H]1[C@@H](O)[C@@H](OP(=O)([O-])OP(=O)([O-])OC[C@H]2O[C@@H](n3ccc(=O)[nH]c3=O)[C@H](O)[C@@H]2O)O[C@H](CO)[C@H]1O
Right side:
- kanamycin C [kanamycin C(4+)]: CHEBI:72755; formula C18H40N4O11, charge 4; SMILES [NH3+][C@@H]1[C@@H](O)[C@@H](O[C@@H]2[C@@H](O)[C@H](O[C@H]3O[C@H](CO)[C@@H](O)[C@H](O)[C@H]3[NH3+])[C@@H]([NH3+])C[C@H]2[NH3+])O[C@H](CO)[C@H]1O
- UDP [UDP(3−)]: CHEBI:58223; formula C9H11N2O12P2, charge -3; SMILES O=c1ccn([C@@H]2O[C@H](COP(=O)([O-])OP(=O)([O-])[O-])[C@@H](O)[C@H]2O)c(=O)[nH]1
- H(+) [hydron]: CHEBI:15378; formula H, charge 1; SMILES [H+]
Reaction SMILES (left to right): [NH3+][C@H]1[C@@H](O[C@H]2[C@H](O)[C@@H](O)[C@H]([NH3+])C[C@@H]2[NH3+])O[C@H](CO)[C@@H](O)[C@@H]1O.[NH3+][C@@H]1[C@@H](O)[C@@H](OP(=O)([O-])OP(=O)([O-])OC[C@H]2O[C@@H](N3C=CC(=O)NC3=O)[C@H](O)[C@@H]2O)O[C@H](CO)[C@H]1O>>[NH3+][C@@H]1[C@@H](O)[C@@H](O[C@@H]2[C@@H](O)[C@H](O[C@H]3O[C@H](CO)[C@@H](O)[C@H](O)[C@H]3[NH3+])[C@@H]([NH3+])C[C@H]2[NH3+])O[C@H](CO)[C@H]1O.O=C1C=CN([C@@H]2O[C@H](COP(=O)([O-])OP(=O)([O-])[O-])[C@@H](O)[C@H]2O)C(=O)N1.[H+]
Status: approved, chemically balanced.
Cross-references: MetaCyc RXN-13145; KEGG R10426

Enzymes curated in Swiss-Prot (1 proteins, 1 organisms):
- Streptomyces kanamyceticus: kanE, Alpha-D-kanosaminyltransferase (Q65CC7; experimental; PMID:21983602)

Literature: PMID:19911031, PMID:22374809, PMID:21983602
